# Nucleobindin-2 (gene NUCB2, UniProt P80303, HMDBP02202, locus 11p15.1); also called DNA-binding protein NEFA, Gastric cancer antigen Zg4

Organism: Homo sapiens
Location: Cytoplasm; Peripheral membrane protein; Secreted; Membrane
General function: Cell cycle control, cell division, chromosome partitioning
Specific function: Calcium-binding protein. May have a role in calcium homeostasis

## Associated metabolites
Calcium

## Gene Ontology
Function: calcium ion binding; cation binding; ion binding; metal ion binding; binding

## References
PMID 14702039, PMID 19690332, PMID 16554811, PMID 7811391, PMID 9639681, PMID 12087473